Increased, nephropathy
Key event 422, AOP-Wiki

Level of organisation: Individual
Component: process Nephropathy (HP:0000112), action increased

Part of:
- ER agonism leading to reduced survival due to renal failure (AOP 53, as key event)